alanyl-4-methoxy-2-naphthylamide
Homo sapiens, Comparative Toxicogenomics Database, MeSH C115761

Interactions in context:
- ANPEP protein results in increased metabolism of alanyl-4-methoxy-2-naphthylamide (PMID 11732752)
